E3 ubiquitin ligase: RNF115 (ring finger protein 115)
Species: Homo sapiens
Database: UbiBrowser, known E3 ligase substrates
Description: E3 family: RING

Substrates (9):
- MAVS (mitochondrial antiviral signaling protein): RNF115 constitutively interacts with and induces K48-linked ubiquitination and proteasomal degradation of homeostatic MAVS in uninfected cells, whereas associates with and catalyzes K63-linked ubiquitination of MITA after HSV-1 infection; PMID 33139700
- STING1 (stimulator of interferon response cGAMP interactor 1): These observations collectively suggest that RNF115 targets MITA for K63-linked ubiquitination after HSV-1 infection. STING Protein name:MITA; PMID 33139700
- RAB1A (RAB1A, member RAS oncogene family): RNF115 interacts with RAB1A and RAB13 and catalyzes K11-linked ubiquitination on the Lys49 and Lys61 residues of RAB1A and on the Lys46 and Lys58 residues of RAB13; PMID 35343654
- FLT3 (fms related receptor tyrosine kinase 3): PMID 22199232
- RAB13 (RAB13, member RAS oncogene family): RNF115 interacts with RAB1A and RAB13 and catalyzes K11-linked ubiquitination on the Lys49 and Lys61 residues of RAB1A and on the Lys46 and Lys58 residues of RAB13; PMID 35343654
- RNF115 (ring finger protein 115): In the ligand-induced degradation of EGF receptor (EGFR), Rabring7 accelerated the degradation of EGFR, whereas Rabring7C229S inhibited the degradation induced by cCbl, another E3 ligase; PMID 17462600
- MET (MET proto-oncogene, receptor tyrosine kinase): PMID 22199232
- EGFR (epidermal growth factor receptor): PMID 23418353
- CXCR4 (C-X-C motif chemokine receptor 4): PMID 22199232
